MNXR116235: reaction in the MetaNetX namespace

Reaction: dichloromethane (MNXM3262) + chloride (MNXM735978) + Acceptor (MNXM8975) = a reduced two electron carrier (MNXM36) + chloroform (MNXM5083)
Not balanced or not checked.
Compounds:
- dichloromethane (MNXM3262; chebi:15767), CH2Cl2, charge 0, SMILES [H]C([H])(Cl)Cl
- chloride (MNXM735978; chebi:17996), Cl, charge -1, SMILES [Cl-]
- Acceptor (MNXM8975; keggC:C00028)
- a reduced two electron carrier (MNXM36; metacycM:Donor-H2), H4*, charge 0, SMILES [H][*]([H])([H])[H]
- chloroform (MNXM5083; chebi:35255), CHCl3, charge 0, SMILES [H]C(Cl)(Cl)Cl

The same reaction in each source database:
- MetaCyc R526-RXN: chloroform + a reduced two electron carrier => dichloromethane + chloride + an oxidized electron carrier + H+
- ModelSEED rxn42725: Chloroform + Donor-H2 = H+ + Cl- + Dichloromethane + Acceptor
